HSFX1
Organism: Homo sapiens
Identifier: Q9UBD0
Protein name: Heat shock transcription factor, X-linked

Regulation collected from pathway and interaction resources:
1. Signalling regulators without a cited paper, each activates HSFX1: AURKB, CDK4, CLK2, DDR1, VRK1, VRK3, WEE1 [Wang]
2. Binding partners, no direction known: ATXN1 [HPRD, IntAct, SPIKE; PMID 16713569, 32814053, 17145710]

Intercellular roles and location: intracellular